# NrtR regulon

Organism: Leuconostoc mesenteroides subsp. mesenteroides ATCC 8293
Source: RegPrecise 3
Regulator type: Transcription factor
Size: 1 genes in 1 operons
Method: comparative genomics reconstruction; positions are relative to the first gene's start codon

Regulated operons:
Operon niaP
  Site: TAAAAGTAAAAAATACTTTTA at -40 (score 6.4)
  niaP (LEUM_0911): Niacin transporter NiaP

Biological process: NAD biosynthesis
Effector: Adenosine diphosphate ribose
Regulator family: NrtR
Regulator locus tag: LEUM_0910
Regulog: NrtR - Lactobacillaceae
